GRIN (glutamate receptosr, ionotropic, N-methyl D-aspartate)
Signalling relations curated in SPIKE. Organism: Homo sapiens.

- Family with members: GRIN1, GRIN3B, GRIN2A, GRIN3A, GRIN2B, GRIN2D, GRIN2C, GRINA